7,9,12-Octaketide intermediate 2 (cpd19593) in ModelSEED biochemistry

formula C16H19O8RS, charge 0; SMILES *SC(=O)CC(=O)CC(=O)CC1(O)CC(O)CC(=O)C1C(=O)CC(C)=O

KEGG C18328

Formed in:
- NADPH + 2 H+ + 7,9,12-Octaketide intermediate 1 <=> NADP + 7,9,12-Octaketide intermediate 2 (rxn16122, EC 1.1.1.-)
Consumed in:
- 7,9,12-Octaketide intermediate 2 <=> 2 H2O + 7,9,12-Octaketide intermediate 3 (rxn16125, EC 4.2.1.-)